Organism: Homo sapiens
Location: Cell membrane; Lipid-anchor; Cytoplasmic side
General function: Involved in cell morphogenesis
Specific function: Stimulates the GTPase activity of tubulin, but does not enhance tubulin heterodimerization. Acts as guanine nucleotide dissociation inhibitor for ARL3
Domains: TBCC (PF07986)

## Associated metabolites
Guanosine triphosphate; Guanosine diphosphate; Guanosine monophosphate

## Gene Ontology
Function: catalytic activity; nucleoside diphosphate kinase activity; atp binding; adenyl ribonucleotide binding; adenyl nucleotide binding; purine nucleoside binding; nucleoside binding; transferase activity, transferring phosphorus-containing groups; phosphotransferase activity, phosphate group as acceptor; transferase activity; binding
Process: gtp biosynthetic process; purine ribonucleoside triphosphate biosynthetic process; purine nucleoside triphosphate biosynthetic process; purine nucleotide biosynthetic process; purine nucleotide metabolic process; utp biosynthetic process; pyrimidine ribonucleoside triphosphate biosynthetic process; pyrimidine nucleoside triphosphate biosynthetic process; ctp biosynthetic process; metabolic process; pyrimidine nucleotide biosynthetic process; pyrimidine nucleotide metabolic process; nitrogen compound metabolic process; cellular nitrogen compound metabolic process; nucleobase, nucleoside, nucleotide and nucleic acid metabolic process; nucleobase, nucleoside and nucleotide metabolic process; nucleoside phosphate metabolic process; nucleotide metabolic process

## References
PMID 15489334, PMID 17081983, PMID 15772651, PMID 10937588, PMID 11992260, PMID 14564670, PMID 12657579, PMID 9697692, PMID 10942419, PMID 11847227, PMID 16472755, PMID 10090907, PMID 10520237, PMID 10862093, PMID 10634633, PMID 11462235

Protein: Protein XRP2 (gene RP2, UniProt O75695, HMDBP08623)